Candidate Homo sapiens genes, from OCR of the figure and alias matching: TP53BP1, RNF168, RNF8, RIF1, BRCA1

Caption: TP53BP1 and associated genes are downregulated in prostate cancer. (A) Expression of indicated 53BP1 pathway genes in 52 normal prostate gland and 497 prostate cancer samples and in 110 normal lung tissue and 1018 non-small cell lung cancer samples (NSCLC; including squamous cell carcinoma: 501 samples and adenocarcinoma: 517 samples) obtained from the TCGA data bank and shown as box plots. For statistical analysis, the Student's t-test was used (*P < 0.05, **P < 0.01, ***P < 0.001). (B) Schematic depicting how 53BP1 pathway activation contributes to efficient DNA repair and enhanced cell survival after multifractionated radiotherapy.
Paper: 53BP1/RIF1 signaling promotes cell survival after multifractionated radiotherapy. Iris Eke, et al. Nucleic Acids Res. 2020 Feb 20;48(3):1314-1326. PMC7026586, F7
Pathway figure: TP53BP1 and associated genes are downregulated in prostate cancer
